# Tegafur
KEGG compound C12673

Properties:
Formula: C8H9FN2O3
Exact mass: 200.0597
Mol weight: 200.17

Reactions:
Tegafur + [Reduced NADPH---hemoprotein reductase] + Oxygen <=> 5-FU + Succinic aldehyde + [Oxidized NADPH---hemoprotein reductase] + H2O (R08225, EC 1.14.14.-)

Pathways:
Drug metabolism - other enzymes (map00983)

Comment:
Same as: D01244

Cross-references:
CAS: 17902-23-7
PubChem: 583063
ChEBI: 32188
J-GLOBAL: J4.543H
